ATP:shikimate 3-phosphotransferase
KEGG reaction R02412

[Equation]
ATP + Shikimate <=> ADP + Shikimate 3-phosphate

[Compounds]
* ATP (C00002, C10H16N5O13P3)
* ADP (C00008, C10H15N5O10P2)
* Shikimate (C00493, C7H10O5)
* Shikimate 3-phosphate (C03175, C7H11O8P)

[Substrate-product pairs]
* ATP / ADP (RC00002)
* Shikimate / Shikimate 3-phosphate (RC00078)

[Pathways]
* Phenylalanine, tyrosine and tryptophan biosynthesis (map00400)
* Metabolic pathways (map01100)
* Biosynthesis of secondary metabolites (map01110)
* Biosynthesis of amino acids (map01230)

[Modules]
* Shikimate pathway, phosphoenolpyruvate + erythrose-4P => chorismate (M00022)

[Enzymes]
* shikimate kinase (EC 2.7.1.71)

[Orthologs]
* shikimate kinase (aroK, aroL, K00891): Arabidopsis SK1, SK2; E. coli aroL, aroK
* shikimate kinase / 3-dehydroquinate synthase (aroKB, K13829)
* pentafunctional AROM polypeptide (ARO1, K13830): budding yeast ARO1

[Cross-references]
* RHEA: 13124
